dihydrofolate synthase
EC 6.3.2.12
Class: Ligases > Forming carbon-nitrogen bonds > Acid-D-amino-acid ligases (peptide synthases)
Systematic name: 7,8-dihydropteroate:L-glutamate ligase (ADP-forming)
Also called: dihydrofolate synthetase; 7,8-dihydrofolate synthetase; H2-folate synthetase; 7,8-dihydropteroate:L-glutamate ligase (ADP); dihydropteroate:L-glutamate ligase (ADP-forming); DHFS

Reaction:
- ATP + 7,8-dihydropteroate + L-glutamate = ADP + phosphate + 7,8-dihydropteroylglutamate

Reactions in KEGG:
- ATP + 10-Formyltetrahydrofolate + L-Glutamate <=> ADP + Orthophosphate + (6R)-10-Formyltetrahydropteroyldiglutamate (R01654)
- ATP + Dihydropteroate + L-Glutamate <=> ADP + Orthophosphate + Dihydrofolate (R02237)

Substrates:
- ATP; 7,8-dihydropteroate; L-glutamate

Products:
- ADP; phosphate; 7,8-dihydropteroylglutamate

Pathways:
- Folate biosynthesis (map00790)
- Metabolic pathways (map01100)

Comment:
- In some bacteria, a single protein catalyses both this activity and that of EC 6.3.2.17, tetrahydrofolate synthase [2], the combined activity of which leads to the formation of the cofactor polyglutamated tetrahydropteroate (H4PteGlun), i.e. various tetrahydrofolates. In contrast, the activities are located on separate proteins in most eukaryotes studied to date [3]. This enzyme is responsible for attaching the first glutamate residue to dihydropteroate to form dihydrofolate and is present only in those organisms that have the ability to synthesize tetrahydrofolate de novo, e.g. plants, most bacteria, fungi and protozoa [3].

Orthologs:
- dihydrofolate synthase / folylpolyglutamate synthase (folC, K11754): E. coli folC
- dihydrofolate synthase / dihydropteroate synthase (folCP, K24102)
- dihydrofolate synthase / folylpolyglutamate synthase (folC2, K22099)
- dihydrofolate synthase (DHFS, K20457): budding yeast RMA1, FOL3; Arabidopsis GLA1

History:
- EC 6.3.2.12 created 1972, modified 2005
